proteinaceous RNase P
KEGG ortholog K18213
Symbol: PRORP
EC: 3.1.26.5

Functional classification
- KEGG Orthology (KO) > Brite Hierarchies > Protein families: genetic information processing > Transfer RNA biogenesis
- Enzymes > 3. Hydrolases > 3.1  Acting on ester bonds > 3.1.26  Endoribonucleases producing 5'-phosphomonoesters > 3.1.26.5  ribonuclease P
- Transfer RNA biogenesis > Eukaryotic type > 5'processing factors > Ribonucrease P

Genes in model organisms
- Arabidopsis thaliana (thale cress): PRORP2, PRORP1, PRORP3
- Oryza sativa japonica (Japanese rice): 4324012, 4328994, 9266673

Cross-references
- GO: 0004526

References
- Gutmann B et al. PRORP proteins support RNase P activity in both organelles and the nucleus in Arabidopsis. Genes Dev 26:1022-7 (2012) doi:10.1101/gad.189514.112
